Renpenning syndrome
KEGG disease H01913
Category: Congenital malformation

Renpenning syndrome is a group of X-linked mental retardation syndromes, caused by mutations in human polyglutamine-binding protein 1 (PQBP1) gene. It is characterized by intellectual deficiency, microcephaly, short stature, and microrchidia. PQBP1 plays important roles in neurodevelopment and neuronal functions. It is thought to interact with RNA polymerase, transcription factors, and spliceosome proteins, and thus to act as a transcription and splicing regulator.

[Genes]
PQBP1 (polyglutamine binding protein 1)

[Pathways]
Spliceosome (hsa03040)

[Parent group]
X-linked syndromic intellectual developmental disorder

[Classification]
Human diseases in ICD-11 classification > 20 Developmental anomalies > LD90  Conditions with disorders of intellectual development as a relevant clinical feature

[Comment]
It has been demonstrated that five named XLMR syndromes (Sutherland-Haan, Hamel cerebropalatocardiac, Golabi-Ito-Hall, Porteous, and Renpenning), one nonsyndromic family (MRX55), and three small XLMR families have PQBP1 mutations. Since 2003, they are grouped under the common name of Renpenning syndrome.

[Cross-references]
ICD-11: LD90.Y
MeSH: C537761
OMIM: 309500

[References]
Stevenson RE et al. Renpenning syndrome comes into focus. Am J Med Genet A 134:415-21 (2005) doi:10.1002/ajmg.a.30664
Zhang XY et al. Mutations of PQBP1 in Renpenning syndrome promote ubiquitin-mediated degradation of FMRP and cause synaptic dysfunction. Hum Mol Genet 26:955-968 (2017) doi:10.1093/hmg/ddx010
Lenski C et al. Novel truncating mutations in the polyglutamine tract binding protein 1 gene (PQBP1) cause Renpenning syndrome and X-linked mental retardation in another family with microcephaly. Am J Hum Genet 74:777-80 (2004) doi:10.1086/383205
